Target: MARCHF11
Organism: Homo sapiens
Identifier: A6NNE9
Protein name: E3 ubiquitin-protein ligase MARCHF11

Regulation collected from pathway and interaction resources:
BIRC6+RPS27A complex activates MARCHF11 [SIGNOR; PMID 34199813]
BIRC6+UBA52 complex activates MARCHF11 [SIGNOR; PMID 34199813]
BIRC6+UBB complex activates MARCHF11 [SIGNOR; PMID 34199813]
BIRC6+UBC complex activates MARCHF11 [SIGNOR; PMID 34199813]
RPS27A+UBE2A complex activates MARCHF11 [SIGNOR; PMID 34199813]
RPS27A+UBE2B complex activates MARCHF11 [SIGNOR; PMID 34199813]
RPS27A+UBE2C complex activates MARCHF11 [SIGNOR; PMID 34199813]
RPS27A+UBE2D1 complex activates MARCHF11 [SIGNOR; PMID 34199813]
RPS27A+UBE2D2 complex activates MARCHF11 [SIGNOR; PMID 34199813]
RPS27A+UBE2D3 complex activates MARCHF11 [SIGNOR; PMID 34199813]
RPS27A+UBE2D4 complex activates MARCHF11 [SIGNOR; PMID 34199813]
RPS27A+UBE2E1 complex activates MARCHF11 [SIGNOR; PMID 34199813]
RPS27A+UBE2E2 complex activates MARCHF11 [SIGNOR; PMID 34199813]
RPS27A+UBE2E3 complex activates MARCHF11 [SIGNOR; PMID 34199813]
RPS27A+UBE2G1 complex activates MARCHF11 [SIGNOR; PMID 34199813]
RPS27A+UBE2G2 complex activates MARCHF11 [SIGNOR; PMID 34199813]
RPS27A+UBE2H complex activates MARCHF11 [SIGNOR; PMID 34199813]
RPS27A+UBE2I complex activates MARCHF11 [SIGNOR; PMID 34199813]
RPS27A+UBE2J1 complex activates MARCHF11 [SIGNOR; PMID 34199813]
RPS27A+UBE2J2 complex activates MARCHF11 [SIGNOR; PMID 34199813]
RPS27A+UBE2K complex activates MARCHF11 [SIGNOR; PMID 34199813]
RPS27A+UBE2L3 complex activates MARCHF11 [SIGNOR; PMID 34199813]
RPS27A+UBE2L5 complex activates MARCHF11 [SIGNOR; PMID 34199813]
RPS27A+UBE2L6 complex activates MARCHF11 [SIGNOR; PMID 34199813]
RPS27A+UBE2M complex activates MARCHF11 [SIGNOR; PMID 34199813]
RPS27A+UBE2N complex activates MARCHF11 [SIGNOR; PMID 34199813]
RPS27A+UBE2NL complex activates MARCHF11 [SIGNOR; PMID 34199813]
RPS27A+UBE2Q1 complex activates MARCHF11 [SIGNOR; PMID 34199813]
RPS27A+UBE2Q2 complex activates MARCHF11 [SIGNOR; PMID 34199813]
RPS27A+UBE2R2 complex activates MARCHF11 [SIGNOR; PMID 34199813]
RPS27A+UBE2S complex activates MARCHF11 [SIGNOR; PMID 34199813]
RPS27A+UBE2T complex activates MARCHF11 [SIGNOR; PMID 34199813]
RPS27A+UBE2U complex activates MARCHF11 [SIGNOR; PMID 34199813]
RPS27A+UBE2V1 complex activates MARCHF11 [SIGNOR; PMID 34199813]
RPS27A+UBE2V2 complex activates MARCHF11 [SIGNOR; PMID 34199813]
RPS27A+UBE2W complex activates MARCHF11 [SIGNOR; PMID 34199813]
RPS27A+UBE2Z complex activates MARCHF11 [SIGNOR; PMID 34199813]
UBA52+UBE2A complex activates MARCHF11 [SIGNOR; PMID 34199813]
UBA52+UBE2B complex activates MARCHF11 [SIGNOR; PMID 34199813]
UBA52+UBE2C complex activates MARCHF11 [SIGNOR; PMID 34199813]
UBA52+UBE2D1 complex activates MARCHF11 [SIGNOR; PMID 34199813]
UBA52+UBE2D2 complex activates MARCHF11 [SIGNOR; PMID 34199813]
UBA52+UBE2D3 complex activates MARCHF11 [SIGNOR; PMID 34199813]
UBA52+UBE2D4 complex activates MARCHF11 [SIGNOR; PMID 34199813]
UBA52+UBE2E1 complex activates MARCHF11 [SIGNOR; PMID 34199813]
UBA52+UBE2E2 complex activates MARCHF11 [SIGNOR; PMID 34199813]
UBA52+UBE2E3 complex activates MARCHF11 [SIGNOR; PMID 34199813]
UBA52+UBE2G1 complex activates MARCHF11 [SIGNOR; PMID 34199813]
UBA52+UBE2G2 complex activates MARCHF11 [SIGNOR; PMID 34199813]
UBA52+UBE2H complex activates MARCHF11 [SIGNOR; PMID 34199813]
UBA52+UBE2I complex activates MARCHF11 [SIGNOR; PMID 34199813]
UBA52+UBE2J1 complex activates MARCHF11 [SIGNOR; PMID 34199813]
UBA52+UBE2J2 complex activates MARCHF11 [SIGNOR; PMID 34199813]
UBA52+UBE2K complex activates MARCHF11 [SIGNOR; PMID 34199813]
UBA52+UBE2L3 complex activates MARCHF11 [SIGNOR; PMID 34199813]
UBA52+UBE2L5 complex activates MARCHF11 [SIGNOR; PMID 34199813]
UBA52+UBE2L6 complex activates MARCHF11 [SIGNOR; PMID 34199813]
UBA52+UBE2M complex activates MARCHF11 [SIGNOR; PMID 34199813]
UBA52+UBE2N complex activates MARCHF11 [SIGNOR; PMID 34199813]
UBA52+UBE2NL complex activates MARCHF11 [SIGNOR; PMID 34199813]
UBA52+UBE2Q1 complex activates MARCHF11 [SIGNOR; PMID 34199813]
UBA52+UBE2Q2 complex activates MARCHF11 [SIGNOR; PMID 34199813]
UBA52+UBE2R2 complex activates MARCHF11 [SIGNOR; PMID 34199813]
UBA52+UBE2S complex activates MARCHF11 [SIGNOR; PMID 34199813]
UBA52+UBE2T complex activates MARCHF11 [SIGNOR; PMID 34199813]
UBA52+UBE2U complex activates MARCHF11 [SIGNOR; PMID 34199813]
UBA52+UBE2V1 complex activates MARCHF11 [SIGNOR; PMID 34199813]
UBA52+UBE2V2 complex activates MARCHF11 [SIGNOR; PMID 34199813]
UBA52+UBE2W complex activates MARCHF11 [SIGNOR; PMID 34199813]
UBA52+UBE2Z complex activates MARCHF11 [SIGNOR; PMID 34199813]
UBB+UBE2A complex activates MARCHF11 [SIGNOR; PMID 34199813]
UBB+UBE2B complex activates MARCHF11 [SIGNOR; PMID 34199813]
UBB+UBE2C complex activates MARCHF11 [SIGNOR; PMID 34199813]
UBB+UBE2D1 complex activates MARCHF11 [SIGNOR; PMID 34199813]
UBB+UBE2D2 complex activates MARCHF11 [SIGNOR; PMID 34199813]
UBB+UBE2D3 complex activates MARCHF11 [SIGNOR; PMID 34199813]
UBB+UBE2D4 complex activates MARCHF11 [SIGNOR; PMID 34199813]
UBB+UBE2E1 complex activates MARCHF11 [SIGNOR; PMID 34199813]
UBB+UBE2E2 complex activates MARCHF11 [SIGNOR; PMID 34199813]
UBB+UBE2E3 complex activates MARCHF11 [SIGNOR; PMID 34199813]
UBB+UBE2G1 complex activates MARCHF11 [SIGNOR; PMID 34199813]
UBB+UBE2G2 complex activates MARCHF11 [SIGNOR; PMID 34199813]
UBB+UBE2H complex activates MARCHF11 [SIGNOR; PMID 34199813]
UBB+UBE2I complex activates MARCHF11 [SIGNOR; PMID 34199813]
UBB+UBE2J1 complex activates MARCHF11 [SIGNOR; PMID 34199813]
UBB+UBE2J2 complex activates MARCHF11 [SIGNOR; PMID 34199813]
UBB+UBE2K complex activates MARCHF11 [SIGNOR; PMID 34199813]
UBB+UBE2L3 complex activates MARCHF11 [SIGNOR; PMID 34199813]
UBB+UBE2L5 complex activates MARCHF11 [SIGNOR; PMID 34199813]
UBB+UBE2L6 complex activates MARCHF11 [SIGNOR; PMID 34199813]
UBB+UBE2M complex activates MARCHF11 [SIGNOR; PMID 34199813]
UBB+UBE2N complex activates MARCHF11 [SIGNOR; PMID 34199813]
UBB+UBE2NL complex activates MARCHF11 [SIGNOR; PMID 34199813]
UBB+UBE2Q1 complex activates MARCHF11 [SIGNOR; PMID 34199813]
UBB+UBE2Q2 complex activates MARCHF11 [SIGNOR; PMID 34199813]
UBB+UBE2R2 complex activates MARCHF11 [SIGNOR; PMID 34199813]
UBB+UBE2S complex activates MARCHF11 [SIGNOR; PMID 34199813]
UBB+UBE2T complex activates MARCHF11 [SIGNOR; PMID 34199813]
UBB+UBE2U complex activates MARCHF11 [SIGNOR; PMID 34199813]
UBB+UBE2V1 complex activates MARCHF11 [SIGNOR; PMID 34199813]
UBB+UBE2V2 complex activates MARCHF11 [SIGNOR; PMID 34199813]
UBB+UBE2W complex activates MARCHF11 [SIGNOR; PMID 34199813]
UBB+UBE2Z complex activates MARCHF11 [SIGNOR; PMID 34199813]
UBC+UBE2A complex activates MARCHF11 [SIGNOR; PMID 34199813]
UBC+UBE2B complex activates MARCHF11 [SIGNOR; PMID 34199813]
UBC+UBE2C complex activates MARCHF11 [SIGNOR; PMID 34199813]
UBC+UBE2D1 complex activates MARCHF11 [SIGNOR; PMID 34199813]
UBC+UBE2D2 complex activates MARCHF11 [SIGNOR; PMID 34199813]
UBC+UBE2D3 complex activates MARCHF11 [SIGNOR; PMID 34199813]
UBC+UBE2D4 complex activates MARCHF11 [SIGNOR; PMID 34199813]
UBC+UBE2E1 complex activates MARCHF11 [SIGNOR; PMID 34199813]
UBC+UBE2E2 complex activates MARCHF11 [SIGNOR; PMID 34199813]
UBC+UBE2E3 complex activates MARCHF11 [SIGNOR; PMID 34199813]
UBC+UBE2G1 complex activates MARCHF11 [SIGNOR; PMID 34199813]
UBC+UBE2G2 complex activates MARCHF11 [SIGNOR; PMID 34199813]
UBC+UBE2H complex activates MARCHF11 [SIGNOR; PMID 34199813]
UBC+UBE2I complex activates MARCHF11 [SIGNOR; PMID 34199813]
UBC+UBE2J1 complex activates MARCHF11 [SIGNOR; PMID 34199813]
UBC+UBE2J2 complex activates MARCHF11 [SIGNOR; PMID 34199813]
UBC+UBE2K complex activates MARCHF11 [SIGNOR; PMID 34199813]
UBC+UBE2L3 complex activates MARCHF11 [SIGNOR; PMID 34199813]
UBC+UBE2L5 complex activates MARCHF11 [SIGNOR; PMID 34199813]
UBC+UBE2L6 complex activates MARCHF11 [SIGNOR; PMID 34199813]
UBC+UBE2M complex activates MARCHF11 [SIGNOR; PMID 34199813]
UBC+UBE2N complex activates MARCHF11 [SIGNOR; PMID 34199813]
UBC+UBE2NL complex activates MARCHF11 [SIGNOR; PMID 34199813]
UBC+UBE2Q1 complex activates MARCHF11 [SIGNOR; PMID 34199813]
UBC+UBE2Q2 complex activates MARCHF11 [SIGNOR; PMID 34199813]
UBC+UBE2R2 complex activates MARCHF11 [SIGNOR; PMID 34199813]
UBC+UBE2S complex activates MARCHF11 [SIGNOR; PMID 34199813]
UBC+UBE2T complex activates MARCHF11 [SIGNOR; PMID 34199813]
UBC+UBE2U complex activates MARCHF11 [SIGNOR; PMID 34199813]
UBC+UBE2V1 complex activates MARCHF11 [SIGNOR; PMID 34199813]
UBC+UBE2V2 complex activates MARCHF11 [SIGNOR; PMID 34199813]
UBC+UBE2W complex activates MARCHF11 [SIGNOR; PMID 34199813]
UBC+UBE2Z complex activates MARCHF11 [SIGNOR; PMID 34199813]

Intercellular roles and location: intracellular, transmembrane